3-methyl-2-oxobutanoate hydroxymethyltransferase
Rhea reaction RHEA:11824 (part 2 of 3)

Enzyme classification: EC 2.1.2.11, 3-methyl-2-oxobutanoate hydroxymethyltransferase
Equation: (6R)-5,10-methylene-5,6,7,8-tetrahydrofolate + 3-methyl-2-oxobutanoate + H2O = 2-dehydropantoate + (6S)-5,6,7,8-tetrahydrofolate
Participants:
- (6R)-5,10-methylene-5,6,7,8-tetrahydrofolate [(6R)-5,10-methylenetetrahydrofolate(2−)]: CHEBI:15636; formula C20H21N7O6, charge -2; SMILES Nc1nc2c(c(=O)[nH]1)N1CN(c3ccc(C(=O)N[C@@H](CCC(=O)[O-])C(=O)[O-])cc3)C[C@H]1CN2
- 3-methyl-2-oxobutanoate: CHEBI:11851; formula C5H7O3, charge -1; SMILES CC(C)C(=O)C(=O)[O-]
- H2O [water]: CHEBI:15377; formula H2O, charge 0; SMILES O
- 2-dehydropantoate: CHEBI:11561; formula C6H9O4, charge -1; SMILES CC(C)(CO)C(=O)C(=O)[O-]
- (6S)-5,6,7,8-tetrahydrofolate [(6S)-5,6,7,8-tetrahydrofolate(2−)]: CHEBI:57453; formula C19H21N7O6, charge -2; SMILES Nc1nc2c(c(=O)[nH]1)N[C@@H](CNc1ccc(C(=O)N[C@@H](CCC(=O)[O-])C(=O)[O-])cc1)CN2
Reaction SMILES (left to right): [H][C@]12CNC3=C(C(=O)NC(N)=N3)N1CN(C1=CC=C(C(=O)N[C@@H](CCC(=O)[O-])C(=O)[O-])C=C1)C2.CC(C)C(=O)C(=O)[O-].[H]O[H]>>CC(C)(CO)C(=O)C(=O)[O-].NC1=NC2=C(N[C@@H](CNC3=CC=C(C(=O)N[C@@H](CCC(=O)[O-])C(=O)[O-])C=C3)CN2)C(=O)N1
Status: approved, chemically balanced.
Gene Ontology function: GO:0003864 3-methyl-2-oxobutanoate hydroxymethyltransferase activity
Cross-references: EcoCyc 3-CH3-2-OXOBUTANOATE-OH-CH3-XFER-RXN; MetaCyc 3-CH3-2-OXOBUTANOATE-OH-CH3-XFER-RXN; KEGG R01226

- Ectopseudomonas mendocina (strain ymp) (Pseudomonas mendocina): panB, 3-methyl-2-oxobutanoate hydroxymethyltransferase (A4XYC4; by sequence model)
- Edwardsiella ictaluri (strain 93-146): panB, 3-methyl-2-oxobutanoate hydroxymethyltransferase (C5B9K6; by sequence model)
- Endomicrobium trichonymphae: panB, 3-methyl-2-oxobutanoate hydroxymethyltransferase (B1GZJ8; by sequence model)
- Enterobacter sp. (strain 638): panB, 3-methyl-2-oxobutanoate hydroxymethyltransferase (A4W6N8; by sequence model)
- Enterococcus faecalis (strain ATCC 700802 / V583): panB, 3-methyl-2-oxobutanoate hydroxymethyltransferase (Q833S5; by sequence model)
- Erwinia tasmaniensis (strain DSM 17950 / CFBP 7177 / CIP 109463 / NCPPB 4357 / Et1/99): panB, 3-methyl-2-oxobutanoate hydroxymethyltransferase (B2VD19; by sequence model)
- Erythrobacter litoralis (strain HTCC2594): panB, 3-methyl-2-oxobutanoate hydroxymethyltransferase (Q2NAY0; by sequence model)
- Escherichia coli (strain 55989 / EAEC): panB, 3-methyl-2-oxobutanoate hydroxymethyltransferase (B7LGJ6; by sequence model)
- Escherichia coli (strain ATCC 8739 / DSM 1576 / NBRC 3972 / NCIMB 8545 / WDCM 00012 / Crooks): panB, 3-methyl-2-oxobutanoate hydroxymethyltransferase (B1IQK6; by sequence model)
- Escherichia coli (strain K12 / DH10B): panB, 3-methyl-2-oxobutanoate hydroxymethyltransferase (B1XCA9; by sequence model)
- Escherichia coli (strain K12 / MC4100 / BW2952): panB, 3-methyl-2-oxobutanoate hydroxymethyltransferase (C4ZRM7; by sequence model)
- Escherichia coli (strain SE11): panB, 3-methyl-2-oxobutanoate hydroxymethyltransferase (B6HZA9; by sequence model)
- Escherichia coli (strain SMS-3-5 / SECEC): panB, 3-methyl-2-oxobutanoate hydroxymethyltransferase (B1LGT6; by sequence model)
- Escherichia coli (strain UTI89 / UPEC): panB, 3-methyl-2-oxobutanoate hydroxymethyltransferase (Q1RG56; by sequence model)
- Escherichia coli O127:H6 (strain E2348/69 / EPEC): panB, 3-methyl-2-oxobutanoate hydroxymethyltransferase (B7UII2; by sequence model)
- Escherichia coli O139:H28 (strain E24377A / ETEC): panB, 3-methyl-2-oxobutanoate hydroxymethyltransferase (A7ZHM4; by sequence model)
- Escherichia coli O157:H7: panB, 3-methyl-2-oxobutanoate hydroxymethyltransferase (Q8X929; by sequence model)
- Escherichia coli O157:H7 (strain EC4115 / EHEC): panB, 3-methyl-2-oxobutanoate hydroxymethyltransferase (B5YZH1; by sequence model)
- Escherichia coli O17:K52:H18 (strain UMN026 / ExPEC): panB, 3-methyl-2-oxobutanoate hydroxymethyltransferase (B7N804; by sequence model)
- Escherichia coli O1:K1 / APEC: panB, 3-methyl-2-oxobutanoate hydroxymethyltransferase (A1A7I0; by sequence model)
- Escherichia coli O45:K1 (strain S88 / ExPEC): panB, 3-methyl-2-oxobutanoate hydroxymethyltransferase (B7MBB7; by sequence model)
- Escherichia coli O6:H1 (strain CFT073 / ATCC 700928 / UPEC): panB, 3-methyl-2-oxobutanoate hydroxymethyltransferase (Q8FL30; by sequence model)
- Escherichia coli O6:K15:H31 (strain 536 / UPEC): panB, 3-methyl-2-oxobutanoate hydroxymethyltransferase (Q0TLJ8; by sequence model)
- Escherichia coli O7:K1 (strain IAI39 / ExPEC): panB, 3-methyl-2-oxobutanoate hydroxymethyltransferase (B7NI94; by sequence model)
- Escherichia coli O8 (strain IAI1): panB, 3-methyl-2-oxobutanoate hydroxymethyltransferase (B7M175; by sequence model)
- Escherichia coli O81 (strain ED1a): panB, 3-methyl-2-oxobutanoate hydroxymethyltransferase (B7MNZ6; by sequence model)
- Escherichia coli O9:H4 (strain HS): panB, 3-methyl-2-oxobutanoate hydroxymethyltransferase (A7ZW83; by sequence model)
- Escherichia fergusonii (strain ATCC 35469 / DSM 13698 / CCUG 18766 / IAM 14443 / JCM 21226 / LMG 7866 / NBRC 102419 / NCTC 12128 / CDC 0568-73): panB, 3-methyl-2-oxobutanoate hydroxymethyltransferase (B7LW41; by sequence model)
- Exiguobacterium artemiae (strain DSM 17290 / CCUG 55495 / CIP 109462 / JCM 13490 / 255-15) (Exiguobacterium sibiricum): panB, 3-methyl-2-oxobutanoate hydroxymethyltransferase (B1YHQ9; by sequence model)
- Exiguobacterium sp. (strain ATCC BAA-1283 / AT1b): panB, 3-methyl-2-oxobutanoate hydroxymethyltransferase (C4L6Q0; by sequence model)
- Flavobacterium johnsoniae (strain ATCC 17061 / DSM 2064 / JCM 8514 / BCRC 14874 / CCUG 350202 / NBRC 14942 / NCIMB 11054 / UW101) (Cytophaga johnsonae): panB, 3-methyl-2-oxobutanoate hydroxymethyltransferase (A5FAQ5; by sequence model)
- Francisella tularensis subsp. holarctica (strain FTNF002-00 / FTA): panB, 3-methyl-2-oxobutanoate hydroxymethyltransferase (A7NB32; by sequence model)
- Francisella tularensis subsp. holarctica (strain LVS): panB, 3-methyl-2-oxobutanoate hydroxymethyltransferase (Q2A4C6; by sequence model)
- Francisella tularensis subsp. holarctica (strain OSU18): panB, 3-methyl-2-oxobutanoate hydroxymethyltransferase (Q0BMQ5; by sequence model)
- Francisella tularensis subsp. mediasiatica (strain FSC147): panB, 3-methyl-2-oxobutanoate hydroxymethyltransferase (B2SFS9; by sequence model)
- Francisella tularensis subsp. novicida (strain ATCC 15482 / CCUG 33449 / U112): panB, 3-methyl-2-oxobutanoate hydroxymethyltransferase (A0Q7L2; by sequence model)
- Francisella tularensis subsp. tularensis (strain FSC 198): panB, 3-methyl-2-oxobutanoate hydroxymethyltransferase (Q14GL1; by sequence model)
- Francisella tularensis subsp. tularensis (strain SCHU S4 / Schu 4): panB, 3-methyl-2-oxobutanoate hydroxymethyltransferase (Q5NF58; by sequence model)
- Francisella tularensis subsp. tularensis (strain WY96-3418): panB, 3-methyl-2-oxobutanoate hydroxymethyltransferase (A4IWW6; by sequence model)
- Frankia alni (strain DSM 45986 / CECT 9034 / ACN14a): panB, 3-methyl-2-oxobutanoate hydroxymethyltransferase (Q0RFD5; by sequence model)
- Frankia casuarinae (strain DSM 45818 / CECT 9043 / HFP020203 / CcI3): panB, 3-methyl-2-oxobutanoate hydroxymethyltransferase (Q2J886; by sequence model)
- Geobacillus kaustophilus (strain HTA426): panB, 3-methyl-2-oxobutanoate hydroxymethyltransferase (Q5KXX2; by sequence model)
- Geobacillus sp. (strain WCH70): panB, 3-methyl-2-oxobutanoate hydroxymethyltransferase (C5D3B3; by sequence model)
- Geobacillus thermodenitrificans (strain NG80-2): panB, 3-methyl-2-oxobutanoate hydroxymethyltransferase (A4IQ61; by sequence model)
- Geobacter metallireducens (strain ATCC 53774 / DSM 7210 / GS-15): panB, 3-methyl-2-oxobutanoate hydroxymethyltransferase (Q39V51; by sequence model)
- Geobacter sulfurreducens (strain ATCC 51573 / DSM 12127 / PCA): panB, 3-methyl-2-oxobutanoate hydroxymethyltransferase (Q74CG8; by sequence model)
- Geotalea daltonii (strain DSM 22248 / JCM 15807 / FRC-32) (Geobacter daltonii): panB, 3-methyl-2-oxobutanoate hydroxymethyltransferase (B9M2A3; by sequence model)
- Geotalea uraniireducens (strain Rf4) (Geobacter uraniireducens): panB, 3-methyl-2-oxobutanoate hydroxymethyltransferase (A5G3A0; by sequence model)
- Gillisella ampelina (strain ATCC BAA-846 / DSM 112012 / S4) (Agrobacterium vitis): panB, 3-methyl-2-oxobutanoate hydroxymethyltransferase (B9JXS3; by sequence model)
- Gloeobacter violaceus (strain ATCC 29082 / PCC 7421): panB, 3-methyl-2-oxobutanoate hydroxymethyltransferase (Q7NMK3; by sequence model)
- Gluconacetobacter diazotrophicus (strain ATCC 49037 / DSM 5601 / CCUG 37298 / CIP 103539 / LMG 7603 / PAl5): panB, 3-methyl-2-oxobutanoate hydroxymethyltransferase (A9H9N2; by sequence model)
- Granulibacter bethesdensis (strain ATCC BAA-1260 / CGDNIH1): panB, 3-methyl-2-oxobutanoate hydroxymethyltransferase (Q0BSQ3; by sequence model)
- Hahella chejuensis (strain KCTC 2396): panB2, 3-methyl-2-oxobutanoate hydroxymethyltransferase 2 (Q2S8W3; by sequence model); panB1, 3-methyl-2-oxobutanoate hydroxymethyltransferase 1 (Q2SNS0; by sequence model)
- Halalkalibacterium halodurans (strain ATCC BAA-125 / DSM 18197 / FERM 7344 / JCM 9153 / C-125) (Bacillus halodurans): panB, 3-methyl-2-oxobutanoate hydroxymethyltransferase (Q9KC87; by sequence model)
- Haloarcula marismortui (strain ATCC 43049 / DSM 3752 / JCM 8966 / VKM B-1809) (Halobacterium marismortui): panB, 3-methyl-2-oxobutanoate hydroxymethyltransferase (Q5V3P6; by sequence model)
- Halobacterium salinarum (strain ATCC 29341 / DSM 671 / R1): panB, 3-methyl-2-oxobutanoate hydroxymethyltransferase (B0R5P8; by sequence model)
- Halobacterium salinarum (strain ATCC 700922 / JCM 11081 / NRC-1) (Halobacterium halobium): panB, 3-methyl-2-oxobutanoate hydroxymethyltransferase (Q9HPT6; by sequence model)
- Halorhodospira halophila (strain DSM 244 / SL1) (Ectothiorhodospira halophila (strain DSM 244 / SL1)): panB, 3-methyl-2-oxobutanoate hydroxymethyltransferase (A1WUU5; by sequence model)
- Helicobacter acinonychis (strain Sheeba): panB, 3-methyl-2-oxobutanoate hydroxymethyltransferase (Q17WP8; by sequence model)
- Helicobacter hepaticus (strain ATCC 51449 / 3B1): panB, 3-methyl-2-oxobutanoate hydroxymethyltransferase (Q7VIU7; by sequence model)
- Helicobacter pylori (strain ATCC 700392 / 26695) (Campylobacter pylori): panB, 3-methyl-2-oxobutanoate hydroxymethyltransferase (O25698; by sequence model)
- Helicobacter pylori (strain DSM 105292 / G27): panB, 3-methyl-2-oxobutanoate hydroxymethyltransferase (B5ZAF6; by sequence model)
- Helicobacter pylori (strain HPAG1): panB, 3-methyl-2-oxobutanoate hydroxymethyltransferase (Q1CUB6; by sequence model)
- Helicobacter pylori (strain J99 / ATCC 700824) (Campylobacter pylori J99): panB, 3-methyl-2-oxobutanoate hydroxymethyltransferase (Q9ZM56; by sequence model)
- Helicobacter pylori (strain P12): panB, 3-methyl-2-oxobutanoate hydroxymethyltransferase (B6JKW5; by sequence model)
- Helicobacter pylori (strain Shi470): panB, 3-methyl-2-oxobutanoate hydroxymethyltransferase (B2USM4; by sequence model)
- Heliobacterium modesticaldum (strain ATCC 51547 / Ice1): panB, 3-methyl-2-oxobutanoate hydroxymethyltransferase (B0TC10; by sequence model)
- Herpetosiphon aurantiacus (strain ATCC 23779 / DSM 785 / 114-95): panB, 3-methyl-2-oxobutanoate hydroxymethyltransferase (A9B2U4; by sequence model)
- Hydrogenovibrio crunogenus (strain DSM 25203 / XCL-2) (Thiomicrospira crunogena): panB, 3-methyl-2-oxobutanoate hydroxymethyltransferase (Q31FF5; by sequence model)
- Hyperthermus butylicus (strain DSM 5456 / JCM 9403 / PLM1-5): panB, 3-methyl-2-oxobutanoate hydroxymethyltransferase (A2BMY4; by sequence model)
- Hyphomonas neptunium (strain ATCC 15444): panB, 3-methyl-2-oxobutanoate hydroxymethyltransferase (Q0C444; by sequence model)
- Idiomarina loihiensis (strain ATCC BAA-735 / DSM 15497 / L2-TR): panB, 3-methyl-2-oxobutanoate hydroxymethyltransferase (Q5QVR5; by sequence model)
- Ignicoccus hospitalis (strain KIN4/I / DSM 18386 / JCM 14125): panB, 3-methyl-2-oxobutanoate hydroxymethyltransferase (A8A9H3; by sequence model)
- Janthinobacterium sp. (strain Marseille) (Minibacterium massiliensis): panB, 3-methyl-2-oxobutanoate hydroxymethyltransferase (A6T221; by sequence model)
- Klebsiella pneumoniae subsp. pneumoniae (strain ATCC 700721 / MGH 78578): panB, 3-methyl-2-oxobutanoate hydroxymethyltransferase (A6T4T0; by sequence model)
- Klebsiella variicola (strain 342) (Klebsiella pneumoniae): panB, 3-methyl-2-oxobutanoate hydroxymethyltransferase (B5Y1P5; by sequence model)
- Koribacter versatilis (strain Ellin345): panB, 3-methyl-2-oxobutanoate hydroxymethyltransferase (Q1IHA5; by sequence model)
- Kosmotoga olearia (strain ATCC BAA-1733 / DSM 21960 / TBF 19.5.1): panB, 3-methyl-2-oxobutanoate hydroxymethyltransferase (C5CFR2; by sequence model)
- Legionella pneumophila (strain Corby): panB, 3-methyl-2-oxobutanoate hydroxymethyltransferase (A5IAR5; by sequence model)
- Legionella pneumophila (strain Lens): panB, 3-methyl-2-oxobutanoate hydroxymethyltransferase (Q5WTD7; by sequence model)
- Legionella pneumophila (strain Paris): panB, 3-methyl-2-oxobutanoate hydroxymethyltransferase (Q5X1M8; by sequence model)
- Legionella pneumophila subsp. pneumophila (strain Philadelphia 1 / ATCC 33152 / DSM 7513): panB, 3-methyl-2-oxobutanoate hydroxymethyltransferase (Q5ZS58; by sequence model)
- Leifsonia xyli subsp. xyli (strain CTCB07): panB, 3-methyl-2-oxobutanoate hydroxymethyltransferase (Q6AFH4; by sequence model)
- Leptospira biflexa serovar Patoc (strain Patoc 1 / ATCC 23582 / Paris): panB, 3-methyl-2-oxobutanoate hydroxymethyltransferase (B0STK1; by sequence model)
- Leptospira biflexa serovar Patoc (strain Patoc 1 / Ames): panB, 3-methyl-2-oxobutanoate hydroxymethyltransferase (B0SAC5; by sequence model)
- Leptospira borgpetersenii serovar Hardjo-bovis (strain JB197): panB, 3-methyl-2-oxobutanoate hydroxymethyltransferase (Q04VK1; by sequence model)
- Leptospira borgpetersenii serovar Hardjo-bovis (strain L550): panB, 3-methyl-2-oxobutanoate hydroxymethyltransferase (Q04XX5; by sequence model)
- Leptospira interrogans serogroup Icterohaemorrhagiae serovar Lai (strain 56601): panB, 3-methyl-2-oxobutanoate hydroxymethyltransferase (Q8EZ98; by sequence model)
- Leptospira interrogans serogroup Icterohaemorrhagiae serovar copenhageni (strain Fiocruz L1-130): panB, 3-methyl-2-oxobutanoate hydroxymethyltransferase (Q72MN0; by sequence model)
- Leptothrix cholodnii (strain ATCC 51168 / LMG 8142 / SP-6) (Leptothrix discophora (strain SP-6)): panB, 3-methyl-2-oxobutanoate hydroxymethyltransferase (B1Y4K8; by sequence model)
- Listeria innocua serovar 6a (strain ATCC BAA-680 / CLIP 11262): panB, 3-methyl-2-oxobutanoate hydroxymethyltransferase (Q92AA6; by sequence model)
- Listeria monocytogenes serotype 4a (strain HCC23): panB, 3-methyl-2-oxobutanoate hydroxymethyltransferase (B8DC24; by sequence model)
- Listeria monocytogenes serotype 4b (strain CLIP80459): panB, 3-methyl-2-oxobutanoate hydroxymethyltransferase (C1KWK2; by sequence model)
- Listeria monocytogenes serotype 4b (strain F2365): panB, 3-methyl-2-oxobutanoate hydroxymethyltransferase (Q71YB3; by sequence model)
- Listeria monocytogenes serovar 1/2a (strain ATCC BAA-679 / EGD-e): panB, 3-methyl-2-oxobutanoate hydroxymethyltransferase (Q8Y601; by sequence model)
- Listeria welshimeri serovar 6b (strain ATCC 35897 / DSM 20650 / CCUG 15529 / CIP 8149 / NCTC 11857 / SLCC 5334 / V8): panB, 3-methyl-2-oxobutanoate hydroxymethyltransferase (A0AK07; by sequence model)
- Lysinibacillus sphaericus (strain C3-41): panB, 3-methyl-2-oxobutanoate hydroxymethyltransferase (B1HU19; by sequence model)
- Magnetococcus marinus (strain ATCC BAA-1437 / JCM 17883 / MC-1): panB, 3-methyl-2-oxobutanoate hydroxymethyltransferase (A0L3M6; by sequence model)
- Maricaulis maris (strain MCS10) (Caulobacter maris): panB, 3-methyl-2-oxobutanoate hydroxymethyltransferase (Q0AQE4; by sequence model)
- Marinobacter nauticus (strain ATCC 700491 / DSM 11845 / VT8) (Marinobacter aquaeolei): panB, 3-methyl-2-oxobutanoate hydroxymethyltransferase (A1TYE6; by sequence model)
- Marinomonas sp. (strain MWYL1): panB, 3-methyl-2-oxobutanoate hydroxymethyltransferase (A6W2I3; by sequence model)
- Mesorhizobium japonicum (strain LMG 29417 / CECT 9101 / MAFF 303099) (Mesorhizobium loti (strain MAFF 303099)): panB, 3-methyl-2-oxobutanoate hydroxymethyltransferase (Q98NC9; by sequence model)
- Metallosphaera sedula (strain ATCC 51363 / DSM 5348 / JCM 9185 / NBRC 15509 / TH2): panB, 3-methyl-2-oxobutanoate hydroxymethyltransferase (A4YED8; by sequence model)
- Methylibium petroleiphilum (strain ATCC BAA-1232 / LMG 22953 / PM1): panB1, 3-methyl-2-oxobutanoate hydroxymethyltransferase 1 (A2SDV6; by sequence model); panB2, 3-methyl-2-oxobutanoate hydroxymethyltransferase 2 (A2SEX8; by sequence model)
- Methylobacillus flagellatus (strain ATCC 51484 / DSM 6875 / VKM B-1610 / KT): panB, 3-methyl-2-oxobutanoate hydroxymethyltransferase (Q1H3S0; by sequence model)
- Methylobacterium radiotolerans (strain ATCC 27329 / DSM 1819 / JCM 2831 / NBRC 15690 / NCIMB 10815 / 0-1): panB, 3-methyl-2-oxobutanoate hydroxymethyltransferase (B1LTL1; by sequence model)
- Methylobacterium sp. (strain 4-46): panB, 3-methyl-2-oxobutanoate hydroxymethyltransferase (B0UQT7; by sequence model)
- Methylococcus capsulatus (strain ATCC 33009 / NCIMB 11132 / Bath): panB, 3-methyl-2-oxobutanoate hydroxymethyltransferase (Q605H0; by sequence model)
- Methylorubrum extorquens (strain CM4 / NCIMB 13688) (Methylobacterium extorquens): panB, 3-methyl-2-oxobutanoate hydroxymethyltransferase (B7KWY8; by sequence model)
- Methylorubrum extorquens (strain PA1) (Methylobacterium extorquens): panB, 3-methyl-2-oxobutanoate hydroxymethyltransferase (A9W3L5; by sequence model)
- Methylorubrum populi (strain ATCC BAA-705 / NCIMB 13946 / BJ001) (Methylobacterium populi): panB, 3-methyl-2-oxobutanoate hydroxymethyltransferase (B1ZHG6; by sequence model)
- Moorella thermoacetica (strain ATCC 39073 / JCM 9320): panB, 3-methyl-2-oxobutanoate hydroxymethyltransferase (Q2RM79; by sequence model)
- Mycobacterium avium (strain 104): panB, 3-methyl-2-oxobutanoate hydroxymethyltransferase (A0QEV5; by sequence model)
- Mycobacterium bovis (strain ATCC BAA-935 / AF2122/97): panB, 3-methyl-2-oxobutanoate hydroxymethyltransferase (P0C2T4; by sequence model)
- Mycobacterium bovis (strain BCG / Pasteur 1173P2): panB, 3-methyl-2-oxobutanoate hydroxymethyltransferase (A1KKR8; by sequence model)
- Mycobacterium leprae (strain TN): panB, 3-methyl-2-oxobutanoate hydroxymethyltransferase (Q9CBT0; by sequence model)
- Mycobacterium marinum (strain ATCC BAA-535 / M): panB, 3-methyl-2-oxobutanoate hydroxymethyltransferase (B2HHM7; by sequence model)
- Mycobacterium sp. (strain JLS): panB, 3-methyl-2-oxobutanoate hydroxymethyltransferase (A3Q1U4; by sequence model)
- Mycobacterium sp. (strain KMS): panB, 3-methyl-2-oxobutanoate hydroxymethyltransferase (A1UID0; by sequence model)
- Mycobacterium sp. (strain MCS): panB, 3-methyl-2-oxobutanoate hydroxymethyltransferase (Q1B6P5; by sequence model)
- Mycobacterium tuberculosis (strain CDC 1551 / Oshkosh): panB, 3-methyl-2-oxobutanoate hydroxymethyltransferase (P9WIL6)
- Mycobacterium ulcerans (strain Agy99): panB, 3-methyl-2-oxobutanoate hydroxymethyltransferase (A0PNG6; by sequence model)
- Mycolicibacterium paratuberculosis (strain ATCC BAA-968 / K-10) (Mycobacterium paratuberculosis): panB, 3-methyl-2-oxobutanoate hydroxymethyltransferase (Q73YI6; by sequence model)
- Mycolicibacterium vanbaalenii (strain DSM 7251 / JCM 13017 / BCRC 16820 / KCTC 9966 / NRRL B-24157 / PYR-1) (Mycobacterium vanbaalenii): panB, 3-methyl-2-oxobutanoate hydroxymethyltransferase (Q9L7B2; by sequence model)
- Myxococcus xanthus (strain DK1622): panB, 3-methyl-2-oxobutanoate hydroxymethyltransferase (Q1DAN9; by sequence model)
- Natronomonas pharaonis (strain ATCC 35678 / DSM 2160 / CIP 103997 / JCM 8858 / NBRC 14720 / NCIMB 2260 / Gabara) (Halobacterium pharaonis): panB, 3-methyl-2-oxobutanoate hydroxymethyltransferase (Q3INP4; by sequence model)
- Neisseria gonorrhoeae (strain ATCC 700825 / FA 1090): panB, 3-methyl-2-oxobutanoate hydroxymethyltransferase (Q5F9F9; by sequence model)
- Neisseria gonorrhoeae (strain NCCP11945): panB, 3-methyl-2-oxobutanoate hydroxymethyltransferase (B4RKE5; by sequence model)
- Neisseria meningitidis serogroup A / serotype 4A (strain DSM 15465 / Z2491): panB, 3-methyl-2-oxobutanoate hydroxymethyltransferase (Q9JUY0; by sequence model)
- Neisseria meningitidis serogroup B (strain ATCC BAA-335 / MC58): panB, 3-methyl-2-oxobutanoate hydroxymethyltransferase (Q9JZW6; by sequence model)
- Neisseria meningitidis serogroup C / serotype 2a (strain ATCC 700532 / DSM 15464 / FAM18): panB, 3-methyl-2-oxobutanoate hydroxymethyltransferase (A1KTB1; by sequence model)
- Nitratidesulfovibrio vulgaris (strain ATCC 29579 / DSM 644 / CCUG 34227 / NCIMB 8303 / VKM B-1760 / Hildenborough) (Desulfovibrio vulgaris): panB, 3-methyl-2-oxobutanoate hydroxymethyltransferase (Q729A6; by sequence model)
- Nitratidesulfovibrio vulgaris (strain DP4) (Desulfovibrio vulgaris): panB, 3-methyl-2-oxobutanoate hydroxymethyltransferase (A1VBJ4; by sequence model)
- Nitratiruptor sp. (strain SB155-2): panB, 3-methyl-2-oxobutanoate hydroxymethyltransferase (A6Q1X8; by sequence model)
- Nitrobacter hamburgensis (strain DSM 10229 / NCIMB 13809 / X14): panB, 3-methyl-2-oxobutanoate hydroxymethyltransferase (Q1QMP7; by sequence model)
- Nitrobacter winogradskyi (strain ATCC 25391 / DSM 10237 / CIP 104748 / NCIMB 11846 / Nb-255): panB, 3-methyl-2-oxobutanoate hydroxymethyltransferase (Q3SR08; by sequence model)
- Nitrosococcus oceani (strain ATCC 19707 / BCRC 17464 / JCM 30415 / NCIMB 11848 / C-107): panB, 3-methyl-2-oxobutanoate hydroxymethyltransferase (Q3JCP9; by sequence model)
- Nitrosomonas europaea (strain ATCC 19718 / CIP 103999 / KCTC 2705 / NBRC 14298): panB, 3-methyl-2-oxobutanoate hydroxymethyltransferase (Q82Y18; by sequence model)
- Nitrosomonas eutropha (strain DSM 101675 / C91 / Nm57): panB, 3-methyl-2-oxobutanoate hydroxymethyltransferase (Q0ADS2; by sequence model)
- Nitrosopumilus maritimus (strain SCM1): panB, 3-methyl-2-oxobutanoate hydroxymethyltransferase (A9A2T9; by sequence model)
- Nitrosospira multiformis (strain ATCC 25196 / NCIMB 11849 / C 71): panB, 3-methyl-2-oxobutanoate hydroxymethyltransferase (Q2YAN9; by sequence model)
- Nocardia farcinica (strain IFM 10152): panB, 3-methyl-2-oxobutanoate hydroxymethyltransferase (Q5YZ95; by sequence model)
- Nocardioides sp. (strain ATCC BAA-499 / JS614): panB, 3-methyl-2-oxobutanoate hydroxymethyltransferase (A1SIB6; by sequence model)
- Nostoc sp. (strain PCC 7120 / SAG 25.82 / UTEX 2576): panB, 3-methyl-2-oxobutanoate hydroxymethyltransferase (Q8YWS8; by sequence model)
- Novosphingobium aromaticivorans (strain ATCC 700278 / DSM 12444 / CCUG 56034 / CIP 105152 / NBRC 16084 / F199): panB, 3-methyl-2-oxobutanoate hydroxymethyltransferase (Q2G6P1; by sequence model)
- Oceanobacillus iheyensis (strain DSM 14371 / CIP 107618 / JCM 11309 / KCTC 3954 / HTE831): panB, 3-methyl-2-oxobutanoate hydroxymethyltransferase (Q8ELF4; by sequence model)
- Oleidesulfovibrio alaskensis (strain ATCC BAA-1058 / DSM 17464 / G20) (Desulfovibrio alaskensis): panB, 3-methyl-2-oxobutanoate hydroxymethyltransferase (Q311U7; by sequence model)
- Oryza sativa subsp. japonica (Rice): KPHMT2, 3-methyl-2-oxobutanoate hydroxymethyltransferase 2, mitochondrial (Q9AWZ7); KPHMT1, 3-methyl-2-oxobutanoate hydroxymethyltransferase 1, mitochondrial (Q9AWZ8)
- Paenarthrobacter aurescens (strain TC1): panB, 3-methyl-2-oxobutanoate hydroxymethyltransferase (A1R5H8; by sequence model)
- Parabacteroides distasonis (strain ATCC 8503 / DSM 20701 / CIP 104284 / JCM 5825 / NCTC 11152): panB, 3-methyl-2-oxobutanoate hydroxymethyltransferase (A6LA68; by sequence model)
- Paraburkholderia phymatum (strain DSM 17167 / CIP 108236 / LMG 21445 / STM815) (Burkholderia phymatum): panB, 3-methyl-2-oxobutanoate hydroxymethyltransferase (B2JGD9; by sequence model)
- Paraburkholderia phytofirmans (strain DSM 17436 / LMG 22146 / PsJN) (Burkholderia phytofirmans): panB, 3-methyl-2-oxobutanoate hydroxymethyltransferase (B2SXC3; by sequence model)
- Paraburkholderia xenovorans (strain LB400): panB, 3-methyl-2-oxobutanoate hydroxymethyltransferase (Q145E8; by sequence model)
- Paracidovorax citrulli (strain AAC00-1) (Acidovorax citrulli): panB, 3-methyl-2-oxobutanoate hydroxymethyltransferase (A1TTV9; by sequence model)
- Paracoccus denitrificans (strain Pd 1222): panB, 3-methyl-2-oxobutanoate hydroxymethyltransferase (A1B2L0; by sequence model)
- Paramagnetospirillum magneticum (strain ATCC 700264 / AMB-1) (Magnetospirillum magneticum): panB, 3-methyl-2-oxobutanoate hydroxymethyltransferase (Q2VZ01; by sequence model)
- Parasynechococcus marenigrum (strain WH8102): panB, 3-methyl-2-oxobutanoate hydroxymethyltransferase (Q7TTU0; by sequence model)
- Parvibaculum lavamentivorans (strain DS-1 / DSM 13023 / NCIMB 13966): panB, 3-methyl-2-oxobutanoate hydroxymethyltransferase (A7HYW1; by sequence model)
- Pectobacterium atrosepticum (strain SCRI 1043 / ATCC BAA-672) (Erwinia carotovora subsp. atroseptica): panB, 3-methyl-2-oxobutanoate hydroxymethyltransferase (Q6D1X6; by sequence model)
- Pectobacterium carotovorum subsp. carotovorum (strain PC1): panB, 3-methyl-2-oxobutanoate hydroxymethyltransferase (C6DC47; by sequence model)
- Pelagibacter ubique (strain HTCC1062): panB, 3-methyl-2-oxobutanoate hydroxymethyltransferase (Q4FMW6; by sequence model)
- Pelobacter propionicus (strain DSM 2379 / NBRC 103807 / OttBd1): panB, 3-methyl-2-oxobutanoate hydroxymethyltransferase (A1AUV8; by sequence model)
- Pelodictyon phaeoclathratiforme (strain DSM 5477 / BU-1): panB, 3-methyl-2-oxobutanoate hydroxymethyltransferase (B4SAH9; by sequence model)
- Phenylobacterium zucineum (strain HLK1): panB, 3-methyl-2-oxobutanoate hydroxymethyltransferase (B4RAD7; by sequence model)
- Phocaeicola vulgatus (strain ATCC 8482 / DSM 1447 / JCM 5826 / CCUG 4940 / NBRC 14291 / NCTC 11154) (Bacteroides vulgatus): panB, 3-methyl-2-oxobutanoate hydroxymethyltransferase (A6L3Y2; by sequence model)
- Photobacterium profundum (strain SS9): panB, 3-methyl-2-oxobutanoate hydroxymethyltransferase (Q6LMJ6; by sequence model)
- Photorhabdus laumondii subsp. laumondii (strain DSM 15139 / CIP 105565 / TT01) (Photorhabdus luminescens subsp. laumondii): panB, 3-methyl-2-oxobutanoate hydroxymethyltransferase (Q7N869; by sequence model)
- Picosynechococcus sp. (strain ATCC 27264 / PCC 7002 / PR-6) (Agmenellum quadruplicatum): panB, 3-methyl-2-oxobutanoate hydroxymethyltransferase (B1XQ35; by sequence model)
- Polaromonas naphthalenivorans (strain CJ2): panB, 3-methyl-2-oxobutanoate hydroxymethyltransferase (A1VKS3; by sequence model)
- Polaromonas sp. (strain JS666 / ATCC BAA-500): panB, 3-methyl-2-oxobutanoate hydroxymethyltransferase (Q12F40; by sequence model)
- Porphyromonas gingivalis (strain ATCC 33277 / DSM 20709 / CIP 103683 / JCM 12257 / NCTC 11834 / 2561): panB, 3-methyl-2-oxobutanoate hydroxymethyltransferase (B2RIF8; by sequence model)
- Porphyromonas gingivalis (strain ATCC BAA-308 / W83): panB, 3-methyl-2-oxobutanoate hydroxymethyltransferase (Q7MWM0; by sequence model)
- Prochlorococcus marinus (strain AS9601): panB, 3-methyl-2-oxobutanoate hydroxymethyltransferase (A2BSN1; by sequence model)
- Prochlorococcus marinus (strain MIT 9215): panB, 3-methyl-2-oxobutanoate hydroxymethyltransferase (A8G6C1; by sequence model)
- Prochlorococcus marinus (strain MIT 9301): panB, 3-methyl-2-oxobutanoate hydroxymethyltransferase (A3PEE4; by sequence model)
- Prochlorococcus marinus (strain MIT 9303): panB, 3-methyl-2-oxobutanoate hydroxymethyltransferase (A2CB80; by sequence model)
- Prochlorococcus marinus (strain MIT 9312): panB, 3-methyl-2-oxobutanoate hydroxymethyltransferase (Q319H9; by sequence model)
- Prochlorococcus marinus (strain MIT 9313): panB, 3-methyl-2-oxobutanoate hydroxymethyltransferase (Q7TV48; by sequence model)
- Prochlorococcus marinus (strain MIT 9515): panB, 3-methyl-2-oxobutanoate hydroxymethyltransferase (A2BY17; by sequence model)
- Prochlorococcus marinus (strain NATL1A): panB, 3-methyl-2-oxobutanoate hydroxymethyltransferase (A2C476; by sequence model)
- Prochlorococcus marinus (strain NATL2A): panB, 3-methyl-2-oxobutanoate hydroxymethyltransferase (Q46JG1; by sequence model)
- Prochlorococcus marinus (strain SARG / CCMP1375 / SS120): panB, 3-methyl-2-oxobutanoate hydroxymethyltransferase (Q93JX5; by sequence model)
- Prochlorococcus marinus subsp. pastoris (strain CCMP1986 / NIES-2087 / MED4): panB, 3-methyl-2-oxobutanoate hydroxymethyltransferase (Q7TU60; by sequence model)
- Prosthecochloris aestuarii (strain DSM 271 / SK 413): panB, 3-methyl-2-oxobutanoate hydroxymethyltransferase (B4S8V9; by sequence model)
- Proteus mirabilis (strain HI4320): panB, 3-methyl-2-oxobutanoate hydroxymethyltransferase (B4EUD3; by sequence model)
- Pseudoalteromonas atlantica (strain T6c / ATCC BAA-1087): panB, 3-methyl-2-oxobutanoate hydroxymethyltransferase (Q15NV5; by sequence model)
- Pseudoalteromonas translucida (strain TAC 125): panB, 3-methyl-2-oxobutanoate hydroxymethyltransferase (Q3ILK1; by sequence model)
- Pseudomonas aeruginosa (strain ATCC 15692 / DSM 22644 / CIP 104116 / JCM 14847 / LMG 12228 / 1C / PRS 101 / PAO1): panB2, 3-methyl-2-oxobutanoate hydroxymethyltransferase 2 (Q9HV70; by sequence model); panB1, 3-methyl-2-oxobutanoate hydroxymethyltransferase 1 (Q9I3C3; by sequence model)
